Pharmacological Rationale for Targeting IL-17 in Asthma
Pharmacological Rationale for Targeting IL-17 in Asthma. Siti Farah Rahmawati, et al. Front Allergy. 2021;2:694514. PMC8974835, F1

IL-17 signaling pathway. Th0 cells are differentiated into Th17 cells by stimulation with TGF-β, IL-6, and IL-21. Th17 cells are matured and maintained by IL-23. IL-23 also triggers Th17 to secrete IL-17. In the canonical pathway, upon binding to the IL-17R, IL-17 recruits Act1 to the receptor via interaction with SEFIR. Act1 further recruits several TRAFs needed for IL-17 transcriptional and posttranscriptional regulation. The inclusion of TRAF6 activates the NF-κB, C/EBPβ, C/EBPδ, and MAPK pathways, which then activate gene transcription (transcription phase). Activation of NF-κB was also carried out via JAK2 activation. Recruitment of the TRAF2-TRAF5 resulting in mRNA stabilization by stimulating mRNA stabilizing factors and/or by inhibiting mRNA destabilizing factors, thereby maintaining the translation of target genes (posttranscription phase). In the noncanonical pathway, the IL-17 complex functionally interacts with EGFR, FGF2, NOTCH1, and C-type lectin component resulting in enhanced molecular signaling in different cell types. The downstream effects of IL-17 signaling are mainly via the secretion of cytokines which then affect inflammatory cells such as neutrophil and structural cells, e.g. epithelial cell, smooth muscle cell, and fibroblast. IL-17, interleukin 17; IL-17R, IL-17 receptor; SEFIR, SEF/IL-17R; TRAFs, TNF receptor associated factors; NF-κB, nuclear factor kappa-light-chain-enhancer of activated B cells; C/EBPβ/δ, CCAAT/enhancer binding protein β/δ; JAK2, Janus kinase 2; MAPK, mitogen-activated protein kinase; mRNA, messenger ribonucleic acid; EGFR, epidermal growth factor; FGF2, fibroblast growth factor receptor 2; NOTCH1, NOTCH homolog 1. Created with BioRender.com.

Candidate Homo sapiens genes, from OCR of the figure and alias matching: TRAF6, C6, JAK2, FGF2, EGFR, NOTCH1
